Category: Idiopathic Membranous Glomerulonephritis
Organism: Homo sapiens
Source: DisGeNet, disease

Members (7):
- ALB, APOA1, C3, GAA, HLA-DQA1, HLA-DRB1, MME